6-hydroxysphingosine(1+) (Homo sapiens): relations recorded in HumanCyc
Pathway Commons derived these pairs by rule from the database's reactions. Any PMIDs belong to those reactions, and may not test the pair.

6-hydroxysphingosine(1+) is used to produce coenzyme A(4-).